Organism: Pseudomonas aeruginosa PAO1
Location: Cytoplasmic
General function: oxidation-reduction process, metabolic process
Specific function: acyl-CoA dehydrogenase activity, oxidoreductase activity, acting on the CH-CH group of donors, flavin adenine dinucleotide binding

Gene Ontology
Function: acyl-CoA dehydrogenase activity; oxidoreductase activity, acting on the CH-CH group of donors; flavin adenine dinucleotide binding
Process: oxidation-reduction process; metabolic process

Protein: hypothetical protein (PA2324)